Organism: Homo sapiens

Regulation collected from pathway and interaction resources:
1. NFKB2+RELB complex induces transcription of [this gene product] [ExTRI, NTNU.Curated, TRRUST; PMID 11082419, 11753650, 11973611, 15190207, 15659839, 15694838, 16513841, 16990795, 18269916, 18769160, 18803232, 18954936, 20385564, 21743958, 22305266, 22777360, 22781708, 23037503, 23271730, 23559092]
2. REL complex induces transcription of [this gene product] [ExTRI, NTNU.Curated, TRRUST; PMID 11082419, 11753650, 11973611, 15190207, 15659839, 15694838, 16513841, 16990795, 18269916, 18769160, 18803232, 18954936, 20385564, 21743958, 22305266, 22777360, 22781708, 23037503, 23271730, 23559092]
3. RELA complex induces transcription of [this gene product] [ExTRI, NTNU.Curated, TRRUST; PMID 11082419, 11753650, 11973611, 15190207, 15659839, 15694838, 16513841, 16990795, 18269916, 18769160, 18803232, 18954936, 20385564, 21743958, 22305266, 22777360, 22781708, 23037503, 23271730, 23559092]
4. RELA+RELB complex induces transcription of [this gene product] [ExTRI, NTNU.Curated, TRRUST; PMID 11082419, 11753650, 11973611, 15190207, 15659839, 15694838, 16513841, 16990795, 18269916, 18769160, 18803232, 18954936, 20385564, 21743958, 22305266, 22777360, 22781708, 23037503, 23271730, 23559092]
5. RELB complex induces transcription of [this gene product] [ExTRI, NTNU.Curated, TRRUST; PMID 11082419, 11753650, 11973611, 15190207, 15659839, 15694838, 16513841, 16990795, 18269916, 18769160, 18803232, 18954936, 20385564, 21743958, 22305266, 22777360, 22781708, 23037503, 23271730, 23559092]
6. REL+RELA complex induces transcription of [this gene product] [ExTRI, NTNU.Curated, TRRUST; PMID 11082419, 11753650, 11973611, 15190207, 15659839, 15694838, 16513841, 16990795, 18269916, 18769160, 18803232, 18954936, 20385564, 21743958, 22305266, 22777360, 22781708, 23037503, 23271730, 23559092]
7. REL+RELB complex induces transcription of [this gene product] [ExTRI, NTNU.Curated, TRRUST; PMID 11082419, 11753650, 11973611, 15190207, 15659839, 15694838, 16513841, 16990795, 18269916, 18769160, 18803232, 18954936, 20385564, 21743958, 22305266, 22777360, 22781708, 23037503, 23271730, 23559092]
8. TP73 (Tumor protein p73) induces transcription of [this gene product] [DoRothEA-A, ExTRI, GOA, HOCOMOCO, HTRIdb, JASPAR, RegNetwork, SIGNOR, TRED, TRRUST, DoRothEA confidence A; PMID 10207112, 10435630, 11172610, 12639967, 12676926, 12841870, 12934105, 14614455, 15790310, 16193303, 17611664, 17700533, 18418051, 18421303, 18644986, 18951877, 19067706, 21245298]
9. STAT3 (Signal transducer and activator of transcription 3) induces transcription of [this gene product] [ARACNe-GTEx, ExTRI, IntAct, JASPAR, KEGG, NTNU.Curated, RegNetwork, TRED, TRRUST, DoRothEA confidence A; PMID 10023678, 11114718, 11773079, 12438313, 15063116, 15286705, 16923815, 18320073, 19329556, 19372587, 20654581, 21184768, 22328012, 23178160, 9694869]
10. TCF3 (Transcription factor E2-alpha) induces transcription of [this gene product] [ExTRI, NTNU.Curated, Pavlidis2021, SIGNOR, TRRUST, DoRothEA confidence D; PMID 11080812, 11585922, 12493738, 15555546, 15856770, 17617061, 18211587, 19125693, 20191379, 20503194, 22514271, 22564737, 22904088, 23684607, 9315646]
11. TP63 (Tumor protein 63) induces transcription of [this gene product] [DoRothEA-A, ExTRI, GEREDB, HOCOMOCO, HTRI, HTRIdb, IntAct, JASPAR, NTNU.Curated, ReMap, RegNetwork, TRED, TRRUST, DoRothEA confidence A; PMID 10383130, 12374749, 12640112, 15790310, 15965232, 16007146, 16410722, 17404570, 17965458, 20123734, 21093383, 21480565, 23665236, 9405685]
12. ESR1 (Estrogen receptor) activates (majority of sources) or inhibits [this gene product] [ExTRI, NTNU.Curated, PAZAR, RegNetwork, SIGNOR, TRED, TRRUST, DoRothEA confidence A; PMID 11274368, 11517191, 12151347, 15378598, 15557281, 16469747, 16628468, 16847062, 17681750, 20301197, 20696891, 22787161, 23349794]
13. FOSB+JUN complex represses transcription of [this gene product] [ExTRI, GEREDB, NTNU.Curated, TRRUST; PMID 10506225, 10891399, 11514621, 12054510, 12087103, 12198703, 12705898, 14672732, 18094076, 21278055, 21417953, 21743958, 21993571]
14. FOSB+JUNB complex represses transcription of [this gene product] [ExTRI, GEREDB, NTNU.Curated, TRRUST; PMID 10506225, 10891399, 11514621, 12054510, 12087103, 12198703, 12705898, 14672732, 18094076, 21278055, 21417953, 21743958, 21993571]
15. FOSB+JUND complex represses transcription of [this gene product] [ExTRI, GEREDB, NTNU.Curated, TRRUST; PMID 10506225, 10891399, 11514621, 12054510, 12087103, 12198703, 12705898, 14672732, 18094076, 21278055, 21417953, 21743958, 21993571]
16. FOSL1+JUN complex represses transcription of [this gene product] [ExTRI, GEREDB, NTNU.Curated, TRRUST; PMID 10506225, 10891399, 11514621, 12054510, 12087103, 12198703, 12705898, 14672732, 18094076, 21278055, 21417953, 21743958, 21993571]
17. FOSL1+JUNB complex represses transcription of [this gene product] [ExTRI, GEREDB, NTNU.Curated, TRRUST; PMID 10506225, 10891399, 11514621, 12054510, 12087103, 12198703, 12705898, 14672732, 18094076, 21278055, 21417953, 21743958, 21993571]
18. FOSL1+JUND complex represses transcription of [this gene product] [ExTRI, GEREDB, NTNU.Curated, TRRUST; PMID 10506225, 10891399, 11514621, 12054510, 12087103, 12198703, 12705898, 14672732, 18094076, 21278055, 21417953, 21743958, 21993571]
19. FOSL2+JUN complex represses transcription of [this gene product] [ExTRI, GEREDB, NTNU.Curated, TRRUST; PMID 10506225, 10891399, 11514621, 12054510, 12087103, 12198703, 12705898, 14672732, 18094076, 21278055, 21417953, 21743958, 21993571]
20. FOSL2+JUNB complex represses transcription of [this gene product] [ExTRI, GEREDB, NTNU.Curated, TRRUST; PMID 10506225, 10891399, 11514621, 12054510, 12087103, 12198703, 12705898, 14672732, 18094076, 21278055, 21417953, 21743958, 21993571]
21. FOSL2+JUND complex represses transcription of [this gene product] [ExTRI, GEREDB, NTNU.Curated, TRRUST; PMID 10506225, 10891399, 11514621, 12054510, 12087103, 12198703, 12705898, 14672732, 18094076, 21278055, 21417953, 21743958, 21993571]
22. FOS+JUN complex represses transcription of [this gene product] [ExTRI, GEREDB, NTNU.Curated, TRRUST; PMID 10506225, 10891399, 11514621, 12054510, 12087103, 12198703, 12705898, 14672732, 18094076, 21278055, 21417953, 21743958, 21993571]
23. FOS+JUNB complex represses transcription of [this gene product] [ExTRI, GEREDB, NTNU.Curated, TRRUST; PMID 10506225, 10891399, 11514621, 12054510, 12087103, 12198703, 12705898, 14672732, 18094076, 21278055, 21417953, 21743958, 21993571]
24. FOS+JUND complex represses transcription of [this gene product] [ExTRI, GEREDB, NTNU.Curated, TRRUST; PMID 10506225, 10891399, 11514621, 12054510, 12087103, 12198703, 12705898, 14672732, 18094076, 21278055, 21417953, 21743958, 21993571]
25. JUN complex represses transcription of [this gene product] [ExTRI, GEREDB, NTNU.Curated, TRRUST; PMID 10506225, 10891399, 11514621, 12054510, 12087103, 12198703, 12705898, 14672732, 18094076, 21278055, 21417953, 21743958, 21993571]
26. JUNB complex represses transcription of [this gene product] [ExTRI, GEREDB, NTNU.Curated, TRRUST; PMID 10506225, 10891399, 11514621, 12054510, 12087103, 12198703, 12705898, 14672732, 18094076, 21278055, 21417953, 21743958, 21993571]
27. JUNB+JUND complex represses transcription of [this gene product] [ExTRI, GEREDB, NTNU.Curated, TRRUST; PMID 10506225, 10891399, 11514621, 12054510, 12087103, 12198703, 12705898, 14672732, 18094076, 21278055, 21417953, 21743958, 21993571]
28. JUND complex represses transcription of [this gene product] [ExTRI, GEREDB, NTNU.Curated, TRRUST; PMID 10506225, 10891399, 11514621, 12054510, 12087103, 12198703, 12705898, 14672732, 18094076, 21278055, 21417953, 21743958, 21993571]
29. JUN+JUNB complex represses transcription of [this gene product] [ExTRI, GEREDB, NTNU.Curated, TRRUST; PMID 10506225, 10891399, 11514621, 12054510, 12087103, 12198703, 12705898, 14672732, 18094076, 21278055, 21417953, 21743958, 21993571]
30. JUN+JUND complex represses transcription of [this gene product] [ExTRI, GEREDB, NTNU.Curated, TRRUST; PMID 10506225, 10891399, 11514621, 12054510, 12087103, 12198703, 12705898, 14672732, 18094076, 21278055, 21417953, 21743958, 21993571]
31. ZBTB17 (Zinc finger and BTB domain-containing protein 17) represses transcription of [this gene product] [ExTRI, NTNU.Curated, TRRUST, DoRothEA confidence D; PMID 12384701, 12408820, 12545156, 14560010, 15616584, 16142238, 16706751, 18451802, 20190815, 21804610, 22000024, 22099967, 22509363]
32. KLF4 (Krueppel-like factor 4) activates (majority of sources) or inhibits [this gene product] [DoRothEA-A, ExTRI, HTRI, HTRIdb, NTNU.Curated, TRRUST, DoRothEA confidence A; PMID 10749849, 18483411, 18645021, 19737957, 21132436, 21224073, 21652709, 21763782, 22750490, 23861801, 23884787]
33. ID1 (DNA-binding protein inhibitor ID-1) induces transcription of [this gene product] [ExTRI, TFactS; PMID 10728702, 17639499, 18092003, 19217708, 20191379, 20388787, 20484992, 22564737, 23342268, 9315646]
34. JUN (Transcription factor Jun) activates (majority of sources) or inhibits [this gene product] [ExTRI, NTNU.Curated, RegNetwork, TRED, TRRUST, DoRothEA confidence A; PMID 10072388, 10506225, 10733944, 11136975, 12054510, 12717415, 18094076, 18210215, 19628677, 21278055]
35. TBX2 (T-box transcription factor TBX2) represses transcription of [this gene product] [ExTRI, GEREDB, GOA, SIGNOR, TRRUST, DoRothEA confidence D; PMID 14996726, 15459098, 15781639, 16730707, 17630961, 18025091, 18829543, 20348948, 20624445, 25211658]
36. TFAP2A (Transcription factor AP-2-alpha) activates (majority of sources) or inhibits [this gene product] [ExTRI, GEREDB, NTNU.Curated, RegNetwork, TRED, TRRUST, DoRothEA confidence A; PMID 11420667, 12226108, 16288208, 16867219, 17875680, 18955504, 20805990, 21084835, 8988173, 9473523]
37. KLF6 (Krueppel-like factor 6) induces transcription of [this gene product] [ExTRI, TRRUST, DoRothEA confidence D; PMID 12740910, 15172991, 16230382, 17297474, 18822210, 19101139, 20430021, 22277651, 23085750]
38. SMAD3 (SMAD family member 3) induces transcription of [this gene product] [ExTRI, KEGG, NTNU.Curated, TRRUST, DoRothEA confidence A; PMID 10506225, 10601254, 10878024, 14583455, 14647420, 14755691, 16819512, 17516505, 9618481]
39. SMAD4 (SMAD family member 4) induces transcription of [this gene product] [ExTRI, GEREDB, IntAct, KEGG, NTNU.Curated, RegNetwork, TFactS, TRED, TRRUST, DoRothEA confidence A; PMID 10415848, 10878024, 10962574, 11786386, 12429655, 24052079, 9307274, 9618481, 9865717]
40. E2F1 (Transcription factor E2F1) induces transcription of [this gene product] [ExTRI, GEREDB, NTNU.Curated, TFactS, TRRUST, DoRothEA confidence A; PMID 10030670, 10702805, 15048076, 16923815, 17008321, 17167174, 9191053, 9748148]
41. EGR1 (Early growth response protein 1) induces transcription of [this gene product] [DoRothEA-A, ExTRI, HTRI, HTRIdb, PAZAR, TRRUST, DoRothEA confidence A; PMID 11502738, 12690110, 17307334, 18316600, 19508870, 20368687, 21642427, 24384380]
42. PPARG (Peroxisome proliferator-activated receptor gamma) induces transcription of [this gene product] [ExTRI, GEREDB, NTNU.Curated, RegNetwork, TFe, TRED, TRRUST, DoRothEA confidence A; PMID 15041706, 15345676, 16091736, 16985067, 18509005, 19103521, 19208833, 19551868]
43. STAT1 (Signal transducer and activator of transcription 1-alpha/beta) induces transcription of [this gene product] [ExTRI, KEGG, PAZAR, RegNetwork, TFactS, TRED, TRRUST, DoRothEA confidence A; PMID 10023678, 10866323, 11162600, 12239594, 16449678, 20738848, 21307941, 22591439]
44. BRCA1 (Breast cancer type 1 susceptibility protein) induces transcription of [this gene product] [TRRUST; PMID 10196224, 11394910, 12647291, 16735508, 18025037, 21245169, 9926942]
45. DNMT1 (DNA (cytosine-5)-methyltransferase 1) induces transcription of [this gene product] [ExTRI, NTNU.Curated; PMID 16276353, 19056828, 21229291, 21572997, 21868513, 23658227, 9588214]
46. FOS (Protein c-Fos) represses transcription of [this gene product] [ExTRI, GEREDB, PAZAR, RegNetwork, TRED, DoRothEA confidence A; PMID 10891399, 11789587, 12087103, 12705898, 14755691, 16141357, 21864583]
47. MYOD1 (Myoblast determination protein 1) induces transcription of [this gene product] [ExTRI, GEREDB, NTNU.Curated, SIGNOR; PMID 10373569, 14749395, 16351709, 17959144, 18211587, 18521215, 25211658]
48. NR3C1 (Glucocorticoid receptor) induces transcription of [this gene product] [ENCODE-proximal, ExTRI, GEREDB, NTNU.Curated, TRRUST, DoRothEA confidence D; PMID 10413457, 11080152, 12969137, 15466360, 17989362, 9442037, 9873044]
49. SMAD2 (SMAD family member 2) induces transcription of [this gene product] [ExTRI, GEREDB, KEGG, NTNU.Curated, TRRUST; PMID 10506225, 12200968, 14583455, 14762439, 17516505, 24052079, 9618481]
50. AR (Androgen receptor) activates (majority of sources) or inhibits [this gene product] [DoRothEA-A, ExTRI, GEREDB, HTRI, HTRIdb, NTNU.Curated, RegNetwork, SIGNOR, TRED, TRRUST, DoRothEA confidence A; PMID 10076995, 10606230, 10809237, 11606392, 16281084, 20610535]
51. HDAC1 (Histone deacetylase 1) represses transcription of [this gene product] [TRRUST; PMID 12665570, 15130752, 16287849, 17172847, 18210215, 19182791]
52. SMAD7 (SMAD family member 7) represses transcription of [this gene product] [ExTRI, GEREDB, NTNU.Curated, TRRUST; PMID 10878024, 11180003, 12185267, 15555279, 15922743, 20104486]
53. E2F3 (Transcription factor E2F3) induces transcription of [this gene product] [ExTRI, GEREDB, NTNU.Curated, TFactS, TRRUST, DoRothEA confidence A; PMID 10030670, 15855772, 17008321, 17167174, 22894933]
54. EP300 (Histone acetyltransferase p300) induces transcription of [this gene product] [GOA, NTNU.Curated, TRRUST; PMID 10362258, 15509808, 21245169, 21858218, 22000024]
55. EZH2 (Histone-lysine N-methyltransferase EZH2) represses transcription of [this gene product] [ExTRI, TRRUST; PMID 21546904, 21572997, 21629038, 22956625, 24074410]
56. FOXM1 (Forkhead box protein M1) induces transcription of [this gene product] [ExTRI, HOCOMOCO, NTNU.Curated, TFe, DoRothEA confidence A; PMID 16314512, 17101782, 19097132, 20887555, 23804320]
57. FOXO3 (Forkhead box protein O3) induces transcription of [this gene product] [ExTRI, GEREDB, IntAct, KEGG, NTNU.Curated, TFe, DoRothEA confidence A; PMID 16908841, 18005957, 18312651, 20671123, 21249150]
58. HIF1A (Hypoxia-inducible factor 1-alpha) induces transcription of [this gene product] [ARACNe-GTEx, ExTRI, KEGG, NTNU.Curated, RegNetwork, TRED, DoRothEA confidence A; PMID 10559391, 15071503, 15190211, 20043814, 21362093]
59. ID2 (DNA-binding protein inhibitor ID-2) induces transcription of [this gene product] [ExTRI, TFactS; PMID 11706002, 16428453, 16557594, 17639499, 21900881]
60. PGR (Progesterone receptor) induces transcription of [this gene product] [ExTRI, IntAct, NTNU.Curated, DoRothEA confidence D; PMID 17015480, 18202149, 21184768, 23178160, 23574718]
61. RUNX2 (Runt-related transcription factor 2) represses transcription of [this gene product] [ExTRI, GEREDB, NTNU.Curated; PMID 12391164, 15107836, 17438369, 19179305, 21913213]
62. TBX3 (T-box transcription factor TBX3) represses transcription of [this gene product] [ExTRI, GEREDB, SIGNOR, TRRUST, DoRothEA confidence D; PMID 17630961, 18444963, 18829543, 20624445, 25211658]
63. ZNF148 (Zinc finger protein 148) induces transcription of [this gene product] [ExTRI, NTNU.Curated; PMID 10066455, 10899165, 12840224, 16952553, 22214764]
64. CEBPA (CCAAT/enhancer-binding protein alpha) induces transcription of [this gene product] [ExTRI, GEREDB, NTNU.Curated, PAZAR, RegNetwork, TFactS, TRED, DoRothEA confidence A; PMID 12502863, 15466360, 8846917, 9442037]
65. CUX1 (Homeobox protein cut-like 1) represses transcription of [this gene product] [ExTRI, NTNU.Curated, Pavlidis2021; PMID 11584018, 12438259, 15269344, 15812824]
66. CUX1 (Protein CASP) represses transcription of [this gene product] [ExTRI, NTNU.Curated, Pavlidis2021; PMID 11584018, 12438259, 15269344, 15812824]
67. DNMT3A (DNA (cytosine-5)-methyltransferase 3A) represses transcription of [this gene product] [ExTRI, NTNU.Curated, TRRUST; PMID 15616584, 16131836, 20473858, 24957603]
68. ESR2 (Estrogen receptor beta) induces transcription of [this gene product] [ExTRI, SIGNOR, TRRUST, DoRothEA confidence D; PMID 11517191, 14729654, 15947116, 19217708]
69. FOXO1 (Forkhead box protein O1) induces transcription of [this gene product] [ExTRI, KEGG, NTNU.Curated, Pavlidis2021, TFactS, DoRothEA confidence A; PMID 17609436, 23574718, 23918930, 24769335]
70. ID3 (DNA-binding protein inhibitor ID-3) induces transcription of [this gene product] [ExTRI, TFactS; PMID 17639499, 20191379, 22564737, 23342268]
71. IRF1 (Interferon regulatory factor 1) activates (majority of sources) or inhibits [this gene product] [ExTRI, NTNU.Curated, TRRUST, DoRothEA confidence D; PMID 12420214, 12531694, 15509808, 8752276]
72. MEOX2 (Homeobox protein MOX-2) induces transcription of [this gene product] [ExTRI, GOA, HTRI, HTRIdb, DoRothEA confidence D; PMID 12842453, 17074759, 19383287, 22206000]
73. MITF (Microphthalmia-associated transcription factor) activates (majority of sources) or inhibits [this gene product] [ExTRI, GEREDB, GOA, NTNU.Curated, TFactS, DoRothEA confidence D; PMID 15716956, 19067971, 1999537, 20067556]
74. POU4F1 (POU domain, class 4, transcription factor 1) induces transcription of [this gene product] [ExTRI, GEREDB, GOA, NTNU.Curated; PMID 12203124, 12433990, 17145718, 18421303]
75. RBPJ (Recombining binding protein suppressor of hairless) induces transcription of [this gene product] [SIGNOR, TFactS, DoRothEA confidence D; PMID 11306509, 11432830, 14670925, 15866158]
76. RELA (Transcription factor p65) activates (majority of sources) or inhibits [this gene product] [ARACNe-GTEx, ExTRI, IntAct, NTNU.Curated, TRRUST, DoRothEA confidence A; PMID 18269916, 18954936, 22305266, 23037503]
77. TWIST1 (Twist-related protein 1) represses transcription of [this gene product] [ExTRI, NTNU.Curated, TFe, DoRothEA confidence A; PMID 11585922, 15555546, 15856770, 18504427]
78. VDR (Vitamin D3 receptor) induces transcription of [this gene product] [ExTRI, NTNU.Curated, PAZAR, ReMap, TRRUST, DoRothEA confidence A; PMID 16434701, 17680631, 21088000, 23087083]
79. CEBPB (CCAAT/enhancer-binding protein beta) induces transcription of [this gene product] [ARACNe-GTEx, ExTRI, TRRUST, DoRothEA confidence A; PMID 10982390, 15041706, 15466360]
80. CEBPG (CCAAT/enhancer-binding protein gamma) induces transcription of [this gene product] [ExTRI, NTNU.Curated; PMID 10982390, 15041706, 9442037]
81. CREB1 (Cyclic AMP-responsive element-binding protein 1) induces transcription of [this gene product] [ExTRI, NTNU.Curated; PMID 14520699, 21295542, 25379405]
82. EWSR1 (RNA-binding protein EWS) represses transcription of [this gene product] [ExTRI, NTNU.Curated; PMID 12560328, 18757425, 20153576]
83. FLI1 (Friend leukemia integration 1 transcription factor) induces transcription of [this gene product] [ExTRI, NTNU.Curated, RegNetwork, TRED, DoRothEA confidence D; PMID 12560328, 18757425, 20153576]
84. HES1 (Transcription factor HES-1) represses transcription of [this gene product] [ExTRI, KEGG, NTNU.Curated; PMID 11809764, 19321451, 19541765]
85. IRF5 (Interferon regulatory factor 5) induces transcription of [this gene product] [ExTRI, NTNU.Curated; PMID 19129183, 21133648, 22507190]
86. PLAGL1 (Zinc finger protein PLAGL1) induces transcription of [this gene product] [ExTRI, GEREDB, NTNU.Curated; PMID 18644983, 18663001, 22001409]
87. RARA (Retinoic acid receptor alpha) induces transcription of [this gene product] [ARACNe-GTEx, ExTRI, NTNU.Curated, RegNetwork, TRED, TRRUST, DoRothEA confidence A; PMID 10356361, 21383775, 24821728]
88. RUNX1 (Runt-related transcription factor 1) represses transcription of [this gene product] [ExTRI, GEREDB, NTNU.Curated; PMID 10617663, 23150456, 23487742]
89. RUNX3 (Runt-related transcription factor 3) induces transcription of [this gene product] [ExTRI, NTNU.Curated, TRRUST, DoRothEA confidence D; PMID 16135801, 18570183, 20599712]
90. SALL2 (Sal-like protein 2) induces transcription of [this gene product] [ExTRI, NTNU.Curated; PMID 15082782, 19131967, 21362508]
91. SIRT1 (NAD-dependent protein deacetylase sirtuin-1) represses transcription of [this gene product] [TRRUST; PMID 15130752, 21719763, 23474493]
92. SOX9 (Transcription factor SOX-9) activates (majority of sources) or inhibits [this gene product] [ExTRI, GEREDB, HOCOMOCO, NTNU.Curated, Pavlidis2021, SIGNOR, TRRUST, DoRothEA confidence A; PMID 11514554, 19273910, 20651055]
93. STAT5B (Signal transducer and activator of transcription 5B) induces transcription of [this gene product] [ExTRI, HOCOMOCO, KEGG, NTNU.Curated, DoRothEA confidence C; PMID 11781356, 18793823, 21038417]
94. TAF1 (Transcription initiation factor TFIID subunit 1) induces transcription of [this gene product] [ExTRI, GOA, TRRUST; PMID 14993269, 17996705, 24289924]
95. TBP (TATA-box-binding protein) induces transcription of [this gene product] [DoRothEA-A, ExTRI, PAZAR, TRRUST, DoRothEA confidence A; PMID 15280358, 17130157, 17996705]
96. TFAP2C (Transcription factor AP-2 gamma) represses transcription of [this gene product] [ExTRI, NTNU.Curated, PAZAR, TRRUST, DoRothEA confidence A; PMID 16867219, 21084835, 22371483]
97. TFAP4 (Transcription factor AP-4) induces transcription of [this gene product] [ExTRI, TRRUST, DoRothEA confidence D; PMID 18818310, 19270520, 23874636]
98. TFDP1 (Transcription factor Dp-1) induces transcription of [this gene product] [ExTRI, NTNU.Curated; PMID 10029406, 10702805, 9191053]
99. WT1 (Wilms tumor protein) induces transcription of [this gene product] [ExTRI, NTNU.Curated, RegNetwork, TRED, TRRUST, DoRothEA confidence A; PMID 10224085, 17160023, 18202757]
100. ZBTB16 (Zinc finger and BTB domain-containing protein 16) represses transcription of [this gene product] [ExTRI, GEREDB, NTNU.Curated; PMID 11719366, 24821727, 24821728]
101. ZFHX3 (Zinc finger homeobox protein 3) induces transcription of [this gene product] [ExTRI, GEREDB, TRRUST, DoRothEA confidence D; PMID 14978340, 15750593, 20599712]
102. ABL1 (Tyrosine-protein kinase ABL1) induces transcription of [this gene product] [TRRUST; PMID 11753601, 9916993]
103. ATF2 (Cyclic AMP-dependent transcription factor ATF-2) induces transcription of [this gene product] [ExTRI, KEGG, NTNU.Curated, RegNetwork, TRED, TRRUST, DoRothEA confidence A; PMID 10506225, 23800081]
104. ATF3 (Cyclic AMP-dependent transcription factor ATF-3) represses transcription of [this gene product] [ExTRI, NTNU.Curated; PMID 18644986, 22046379]
105. BCL6 (B-cell lymphoma 6 protein) represses transcription of [this gene product] [ExTRI, GEREDB, TRRUST, DoRothEA confidence D; PMID 11579468, 16142238]
106. CDX2 (Homeobox protein CDX-2) induces transcription of [this gene product] [ExTRI, NTNU.Curated, PAZAR, TRRUST, DoRothEA confidence D; PMID 12970742, 17468517]
107. E2F4 (Transcription factor E2F4) induces transcription of [this gene product] [ExTRI, NTNU.Curated, PAZAR, DoRothEA confidence D; PMID 11032828, 21311680]
108. EBF3 (Transcription factor COE3) induces transcription of [this gene product] [ExTRI, TRRUST, DoRothEA confidence D; PMID 17018599, 19934318]
109. EGR2 (E3 SUMO-protein ligase EGR2) induces transcription of [this gene product] [ExTRI, NTNU.Curated; PMID 16708405, 18779345]
110. ETS1 (Protein C-ets-1) induces transcription of [this gene product] [ExTRI, NTNU.Curated, RegNetwork, TRED, TRRUST, DoRothEA confidence A; PMID 12740370, 18955504]
111. ETS2 (Protein C-ets-2) induces transcription of [this gene product] [ARACNe-GTEx, ExTRI, NTNU.Curated, TRRUST, DoRothEA confidence D; PMID 10982390, 11114728]
112. FOXG1 (Forkhead box protein G1) represses transcription of [this gene product] [GEREDB, TRRUST, DoRothEA confidence D; PMID 17522785, 19755996]
113. GFI1 (Zinc finger protein Gfi-1) represses transcription of [this gene product] [ExTRI, NTNU.Curated, TRRUST, DoRothEA confidence D; PMID 16287849, 20190815]
114. HBP1 (HMG box-containing protein 1) represses transcription of [this gene product] [ExTRI, TFactS, TRRUST, DoRothEA confidence D; PMID 10030670, 11748232]
115. ING1 (Inhibitor of growth protein 1) induces transcription of [this gene product] [TRRUST; PMID 14522900, 16325212]
116. ING4 (Inhibitor of growth protein 4) induces transcription of [this gene product] [TRRUST; PMID 15882981, 20707719]
117. IRF3 (Interferon regulatory factor 3) represses transcription of [this gene product] [ExTRI, NTNU.Curated; PMID 19129183, 21133648]
118. JUND (Transcription factor JunD) induces transcription of [this gene product] [ExTRI, NTNU.Curated, TRRUST, DoRothEA confidence D; PMID 10506225, 12198703]
119. KLF5 (Krueppel-like factor 5) induces transcription of [this gene product] [ExTRI, NTNU.Curated; PMID 19628677, 21383775]
120. MEF2D (Myocyte-specific enhancer factor 2D) induces transcription of [this gene product] [ExTRI, NTNU.Curated; PMID 24279793, 24390737]
121. MYOG (Myogenin) activates (majority of sources) or inhibits [this gene product] [GEREDB, SIGNOR; PMID 16351709, 25211658]
122. NOTCH1 (Neurogenic locus notch homolog protein 1) induces transcription of [this gene product] [TFactS; PMID 11306509, 14670925]
123. NR2E1 (Nuclear receptor subfamily 2 group E member 1) represses transcription of [this gene product] [ExTRI, NTNU.Curated, Pavlidis2021; PMID 21957244, 22194602]
124. NUPR1 (Nuclear protein 1) induces transcription of [this gene product] [TRRUST; PMID 18690848, 22858377]
125. PITX2 (Pituitary homeobox 2) induces transcription of [this gene product] [ExTRI, NTNU.Curated; PMID 20816801, 23131154]
126. PML (Protein PML) induces transcription of [this gene product] [TRRUST; PMID 10356361, 16007146]
127. POU5F1 (POU domain, class 5, transcription factor 1) represses transcription of [this gene product] [ExTRI, NTNU.Curated, Pavlidis2021, SIGNOR, TRRUST, DoRothEA confidence D; PMID 19968627, 22480685]
128. RB1 (Retinoblastoma-associated protein) activates (majority of sources) or inhibits [this gene product] [TRRUST; PMID 14527674, 9671466]
129. RELB (Transcription factor RelB) induces transcription of [this gene product] [ARACNe-GTEx, ExTRI, NTNU.Curated, RegNetwork, TRED, DoRothEA confidence D; PMID 11753650, 22777360]
130. SMAD1 (SMAD family member 1) induces transcription of [this gene product] [GEREDB, NTNU.Curated, RegNetwork, TFactS, TRED, DoRothEA confidence A; PMID 11786386, 19819988]
131. SOX2 (Transcription factor SOX-2) represses transcription of [this gene product] [Pavlidis2021; PMID 22194602, 26846300]
132. SP2 (Transcription factor Sp2) induces transcription of [this gene product] [ExTRI, NTNU.Curated; PMID 12379120, 15790310]
133. SP4 (Transcription factor Sp4) induces transcription of [this gene product] [ExTRI, NTNU.Curated, RegNetwork, TRED, DoRothEA confidence D; PMID 15345676, 19584258]
134. SRF (Serum response factor) induces transcription of [this gene product] [ENCODE-proximal, ExTRI, NTNU.Curated; PMID 16819512, 20068148]
135. STAT5A (Signal transducer and activator of transcription 5A) induces transcription of [this gene product] [ExTRI, NTNU.Curated, SIGNOR; PMID 15003515, 21038417]
136. TCF4 (Transcription factor 4) induces transcription of [this gene product] [ExTRI, GEREDB, NTNU.Curated, Pavlidis2021; PMID 19394332, 20947825]
137. TRERF1 (Transcriptional-regulating factor 1) induces transcription of [this gene product] [ExTRI, GOA, NTNU.Curated; PMID 15899840, 17015480]
138. ZEB1 (Zinc finger E-box-binding homeobox 1) represses transcription of [this gene product] [ExTRI, NTNU.Curated, ReMap, DoRothEA confidence D; PMID 20006705, 24371144]
139. AATF (Protein AATF) regulates transcription of [this gene product] [TRRUST; PMID 17157788]
140. ARID1A (AT-rich interactive domain-containing protein 1A) induces transcription of [this gene product] [TRRUST; PMID 21900401]
141. ARID3A (AT-rich interactive domain-containing protein 3A) induces transcription of [this gene product] [ExTRI, NTNU.Curated; PMID 22172947]
142. ARNT (Aryl hydrocarbon receptor nuclear translocator) induces transcription of [this gene product] [ExTRI, NTNU.Curated; PMID 20508969]
143. ATM (Serine-protein kinase ATM) regulates transcription of [this gene product] [TRRUST; PMID 12420214]
144. BCL11B (B-cell lymphoma/leukemia 11B) represses transcription of [this gene product] [ExTRI, NTNU.Curated; PMID 19581932]
145. CBX8 (Chromobox protein homolog 8) represses transcription of [this gene product] [TRRUST; PMID 23474493]

Intercellular roles and location: intracellular
SIGNOR pathways: Acute Myeloid Leukemia; Cell cycle: G1/S phase transition; Cell cycle: G2/M phase transition; Rhabdomyosarcoma
NetPath pathways: Fibroblast growth factor-1 (FGF1); Gastrin; Transforming growth factor beta (TGF-beta) receptor
SignaLink pathways: T-cell receptor

Target: CDKN1A (part 2 of 3)
Identifier: P38936
Protein name: Cyclin-dependent kinase inhibitor 1